COP9 signalosome complex
Organism: Mus musculus
Source: CORUM 5.0

Subunits:
1. Cops2
2. Cops3
3. Cops4
4. Cops5
5. Cops6
6. Cops7a
7. Cops8
8. Gps1